# BOUCHABKE-COUSSA_ESK1-5/WT(-1.5<RATIO<-1)_UP_WT_DN

Organism: Arabidopsis thaliana
Source: PlantGSEA

Genes between 2 to 3 x less expressed in esk1-5 than in wild type (-1.5 < ratio < -1) and weakly expressed in wild type (File 1 PubmedID:19061521)

Genes (11):
PSAH2 AT1G21520 AT3G15520 AT5G04160 PRP4 EXPA6 STOMAGEN AGP4 AT3G14240 HR4 AT3G28500

Collection: Literature
